MNXR202483: reaction in the MetaNetX namespace

Reaction: (2S)-5,5-dimethyl-2,3,4,5-tetrahydropyridine-2,6-dicarboxylate (MNXM1378563) + 2 H(+) (MNXM1) + NADPH (MNXM738702) = (6S)-3,3-dimethylpiperidine-2,6-dicarboxylate (MNXM1378564) + NADP(+) (MNXM5)
Mass and charge balanced.
Compounds:
- (2S)-5,5-dimethyl-2,3,4,5-tetrahydropyridine-2,6-dicarboxylate (MNXM1378563; chebi:194020), C9H11NO4, charge -2, SMILES CC1(C)CC[C@@H](C(=O)[O-])N=C1C(=O)[O-]
- H(+) (MNXM1; mnx:PROTON), H, charge 1, SMILES [H+]
- NADPH (MNXM738702; chebi:57783), C21H26N7O17P3, charge -4, SMILES NC(=O)C1=CN([C@@H]2O[C@H](COP(=O)([O-])OP(=O)([O-])OC[C@H]3O[C@@H](N4C=NC5=C4N=CN=C5N)[C@H](OP(=O)([O-])[O-])[C@@H]3O)[C@@H](O)[C@H]2O)C=CC1
- (6S)-3,3-dimethylpiperidine-2,6-dicarboxylate (MNXM1378564; chebi:194025), C9H14NO4, charge -1, SMILES CC1(C)CC[C@@H](C(=O)[O-])[NH2+]C1C(=O)[O-]
- NADP(+) (MNXM5; chebi:58349), C21H25N7O17P3, charge -3, SMILES NC(=O)C1=CC=C[N+]([C@@H]2O[C@H](COP(=O)([O-])OP(=O)([O-])OC[C@H]3O[C@@H](N4C=NC5=C4N=CN=C5N)[C@H](OP(=O)([O-])[O-])[C@@H]3O)[C@@H](O)[C@H]2O)=C1

The same reaction in each source database:
- Rhea 76579: (2S)-5,5-dimethyl-2,3,4,5-tetrahydropyridine-2,6-dicarboxylate + NADPH + 2 H(+) = (6S)-3,3-dimethylpiperidine-2,6-dicarboxylate + NADP(+)
